YWHAQ: innate immunity interactions
Curated in InnateDB. Organism: Homo sapiens.

- CDKN1B interacts with YWHAQ (physical association). anti tag coimmunoprecipitation, kidney cell line, PMID 17470459; anti tag coimmunoprecipitation, kidney cell line, PMID 12042314; anti tag coimmunoprecipitation, kidney cell line, PMID 14504289; affinity chromatography technology, PMID 12042314; coimmunoprecipitation, PMID 12042314; affinity chromatography technology, PMID 17470459
- CTNNB1 physically interacts with YWHAQ (physical interaction). anti tag coimmunoprecipitation, kidney cell line, PMID 15492215; coimmunoprecipitation, kidney cell line, PMID 15492215
- Complex of 12 interactors (physical association). anti tag coimmunoprecipitation, epithelial cell, embryonic kidney cell line, PMID 21903422
- Complex of 17 interactors (physical association). anti tag coimmunoprecipitation, epithelial cell, embryonic kidney cell line, PMID 21827211
- Complex of 18 interactors (physical association). pull down, epithelial cell, embryonic kidney cell line, PMID 21827211
- ITGB2 interacts with YWHAQ (physical association). anti bait coimmunoprecipitation, T cell, blood, PMID 16301335
- Mefv interacts with YWHAQ (physical association). anti tag coimmunoprecipitation, epithelial cell, embryonic kidney cell line, PMID 27482109
- RAF1 physically interacts with YWHAQ (physical interaction). coimmunoprecipitation, epithelial cell, cervical cancer cell line, PMID 16041367; surface plasmon resonance, PMID 14688280; pull down, PMID 8663231; pull down, PMID 10757792; pull down, PMID 7479742
- TSC2 interacts with YWHAQ (physical association). anti tag coimmunoprecipitation, kidney cell line, PMID 17470459; affinity chromatography technology, PMID 17353931; affinity chromatography technology, PMID 20618440
- Ubiquitination reaction involving YWHAQ and UBB (ubiquitination reaction). ubiquitinase assay, T cell, T-lymphocyte cell line, PMID 24816145
- YWHAQ interacts with Cdkn1b (physical association). anti tag coimmunoprecipitation, kidney cell line, PMID 17470459; affinity chromatography technology, PMID 17470459
- YWHAQ interacts with MAP3K3 (physical association). anti tag coimmunoprecipitation, kidney cell line, PMID 18308725; tandem affinity purification, PMID 14743216
- YWHAQ interacts with MAP3K5 (physical association). anti tag coimmunoprecipitation, epithelial cell, embryonic kidney cell line, PMID 19880523
- YWHAQ interacts with MAP3K6 (physical association). affinity chromatography technology, fibroblast, kidney cell line, PMID 19935702
- YWHAQ interacts with MTOR (physical association). coimmunoprecipitation, T cell, T-lymphocyte cell line, PMID 10664457
- YWHAQ interacts with WEE1 (physical association). anti tag coimmunoprecipitation, kidney cell line, PMID 15964826; coimmunoprecipitation, kidney cell line, PMID 15964826
- YWHAQ physically interacts with Ksr1 (physical interaction). pull down, embryonic kidney cell line, PMID 18426801
- YWHAQ physically interacts with SFTPA2 (physical interaction; SFTPA2 rna). solid phase assay, PMID 26001776